Organism: Homo sapiens

Subunits
Serine/threonine-protein kinase 12 (AURKB, UniProt Q96GD4), EC 2.7.11.1. May be directly involved in regulating the cleavage of polar spindle microtubules and is a key regulator for the onset of cytokinesis during mitosis. Component of the chromosomal passenger complex (CPC), a complex that acts as a key regulator of mitosis. The CPC complex has essential functions at the centromere in ensuring correct chromosome alignment and segregation and is required for chromatin-induced microtubule stabilization and spindle assembly. Phosphorylates 'Ser-10' and 'Ser-28' of histone H3 during mitosis. Required for kinetochore localization of BUB1 and SGOL1
Baculoviral IAP repeat-containing protein 5 (BIRC5, UniProt O15392). Multitasking protein that has dual roles in promoting cell proliferation and preventing apoptosis. Component of a chromosome passage protein complex (CPC) which is essential for chromosome alignment and segregation during mitosis and cytokinesis. Acts as an important regulator of the localization of this complex; directs CPC movement to different locations from the inner centromere during prometaphase to midbody during cytokinesis and participates in the organization of the center spindle by associating with polymerized microtubules. The complex with RAN plays a role in mitotic spindle formation by serving as a physical scaffold to help deliver the RAN effector molecule TPX2 to microtubules. May counteract a default induction of apoptosis in G2/M phase. The acetylated form represses STAT3 transactivation of target gene promoters. May play a role in neoplasia. Inhibitor of CASP3 and CASP7. Isoform 2 and isoform 3 do not appear to play vital roles in mitosis. Isoform 3 shows a marked reduction in its anti-apoptotic effects when compared with the displayed wild-type isoform.
Inner centromere protein (INCENP, UniProt Q9NQS7). Component of the chromosomal passenger complex (CPC), a complex that acts as a key regulator of mitosis. The CPC complex has essential functions at the centromere in ensuring correct chromosome alignment and segregation and is required for chromatin-induced microtubule stabilization and spindle assembly. Probably acts through association with AURKB or AURKC. Seems to bind directly to microtubules. Controls the kinetochore localization of BUB1.

Enzyme or complex: Chromosomal passenger complex CPC (INCENP, BIRC5, AURKB)